Type: protein
Organism: Homo sapiens

Curated causal relations that act on it:
CADPS (Calcium-dependent secretion activator 1) up-regulates the activity of [this protein] by binding; target in SNARE_complex.
  Evidence (PMID 24363652; Homo sapiens, neuron): CAPS interacted independently with either syntaxin-1 or SNAP-25 suggesting that CAPS might promote QaQbc-SNARE heterodimer formation. CAPS binding to syntaxin-1 was mediated by the membrane-proximal C-terminal SNARE motif (H3) and membrane linker domain sequences of syntaxin-1

CADPS2 (Calcium-dependent secretion activator 2) up-regulates the activity of [this protein] by binding; target in SNARE_complex.
  Evidence (PMID 24363652; Homo sapiens, neuron): CAPS interacted independently with either syntaxin-1 or SNAP-25 suggesting that CAPS might promote QaQbc-SNARE heterodimer formation. CAPS binding to syntaxin-1 was mediated by the membrane-proximal C-terminal SNARE motif (H3) and membrane linker domain sequences of syntaxin-1

STXBP1 (Syntaxin-binding protein 1) up-regulates the activity of [this protein] by binding.
  Evidence (PMID 9395480; Rattus norvegicus): Munc18-1 is a neuronal protein that interacts with syntaxin 1 and is required for synaptic vesicle exocytosis. We have now identified two Munc18-1-interacting proteins called Mint1 and Mint2 that may mediate the function of Munc18-1.

CSNK2A1 (Casein kinase II subunit alpha) up-regulates [this protein] by phosphorylation at Ser14 (ELRTAKDsDDDDDVA).
  Evidence (PMID 11846792; Homo sapiens): In this report, we show that [this protein] is phosphorylated in vitro by cki on thr21. Casein kinase ii (ckii) has been shown previously to phosphorylate [this protein] in vitro and we have identified ser14 as the ckii phosphorylation site. the phosphorylation of [this protein] by ckii enhances its capacity to associate with synaptotagmin [21]. Therefore, phosphorylation of ser14 by ckii suggests an important role for this residue in regulating the interaction between [this protein] and synaptotagmin

SYBU (Syntabulin) up-regulates the activity of [this protein] by relocalization.
  Evidence (PMID 15459722; Homo sapiens, neuron): Conventional kinesin I heavy chain binds to syntabulin and associates with syntabulin-linked syntaxin vesicles in vivo. These findings suggest that syntabulin functions as a linker molecule that attaches syntaxin-cargo vesicles to kinesin I, enabling the transport of syntaxin-1 to neuronal processes.

DAPK1 (Death-associated protein kinase 1) down-regulates the activity of [this protein] by phosphorylation at Ser188 (IIMDSSIsKQALSEI).
  Evidence (PMID 12730201; Homo sapiens, HEK-293 cell, breast cancer cell line): [this protein] phosphorylation by DAP kinase or its S188D mutant, which mimics a state of complete phosphorylation, significantly decreases syntaxin binding to Munc18-1, a syntaxin-binding protein that regulates SNARE complex formation and is required for synaptic vesicle docking.

CSNK2A2 (Casein kinase II subunit alpha') acts, with unknown effect, on [this protein] by phosphorylation at Ser14 (ELRTAKDsDDDDDVA).
  Evidence (PMID 10844023; Rattus norvegicus, brain): We generated an antibody that specifically recognizes a casein kinase II-mediated phosphorylation on serine-14 of syntaxin 1. In this report we show that this phosphorylation occurs in vivo and is developmentally regulated in the rat brain   Phosphorylated syntaxin is preferentially associated with SNAP-25 and localizes to discrete domains of the axonal plasma membrane that do not colocalize with pools of synaptic vesicles.

Regulated entity: STX1A
Identifier: Q16623
Protein name: Syntaxin-1A